Regulation of the ubiquitin ligase SCFMet30 and its connection to cell cycle control
The yeast ubiquitin ligase SCFMet30: connecting environmental and intracellular conditions to cell division. Peter Kaiser, et al. Cell Div. 2006;1:16-16. PMC1579207, F1

Regulation of the ubiquitin ligase SCFMet30 and its connection to cell cycle control. SCFMet30 ubiquitinates the transcriptional activator Met4 on lysine 163 to maintain it in an inactive state. Degradation of poly-ubiquitinated Met4 is prevented by an ubiquitin-interacting motif (UIM) in Met4. The sulfur containing compounds methionine, cysteine, and S-adenosylmethionine stimulate Met4 ubiquitination, but when their intracellular concentrations are low, reduced ubiquitination combined with Met4 deubiquitination by a so far unidentified deubiquitinating enzyme(s) (Ubp) leads to Met4 activation. Cadmium and arsenic stress inhibit Met4 ubiquitination by inactivation of the ubiquitin ligase SCFMet30. The resulting activation of Met4 raises cellular glutathione levels due to induced expression of Gsh1. Active Met4 induces expression of a number of genes involved in the sulfur amino acid synthesis pathway (MET-genes) as well as GSH1. MET-gene expression depends on either one of the two homologous zinc-finger proteins Met31 and Met32. Met4 activation also inhibits a number of cell cycle events and can lead to cell cycle arrest. The Met4-dependent cell cycle arrest requires Met32 but cannot be mediated by Met31.

Possible Homo sapiens genes, matched automatically to the figure's text: SKP1, GSX1, CDC34, MET, GSX2, HEY1
